# Specific adaptor molecules

Organism: Homo sapiens

## Reactions catalysed
GTPase HRas with GDP => GTPase HRas with GTP

## Regulation
Epidermal growth factor receptor activates (+) Specific adaptor molecules
Specific adaptor molecules activates (+) GTPase HRas with GDP
Specific adaptor molecules activates (+) STATs

## Subunits
SHC-transforming protein 1 (SHC1, UniProt P29353)
SHC-transforming protein 3 (SHC3, UniProt Q92529). Signaling adapter that couples activated growth factor receptors to signaling pathway in neurons. Involved in the signal transduction pathways of neurotrophin-activated Trk receptors in cortical neurons.
Growth factor receptor-bound protein 2 (GRB2, UniProt P62993). Isoform GRB3-3 does not bind to phosphorylated epidermal growth factor receptor (EGFR) but inhibits EGF-induced transactivation of a RAS-responsive element. Isoform GRB3-3 acts as a dominant negative protein over GRB2 and by suppressing proliferative signals, may trigger active programmed cell death
Son of sevenless homolog 1 (SOS1, UniProt Q07889). Promotes the exchange of Ras-bound GDP by GTP
Son of sevenless homolog 2 (SOS2, UniProt Q07890). Promotes the exchange of Ras-bound GDP by GTP